Relations of Homo sapiens STOML2 in Comparative Toxicogenomics Database, through Pathway Commons
Pathway Commons computed the links between genes from records about chemicals. Many just mean that two genes share a chemical or a treatment in the cited papers.

STOML2 has its expression controlled by FGF2 [PMID 37664457]; NAT10 [PMID 35877022]; PARG [PMID 25628927].
STOML2 has its state changed by ABCC1 [PMID 12018890, 23052202, 26598702]; AQP7 [PMID 11972053, 32406909]; AQP9 [PMID 11972053, 15336539, 16968895, 19100828, 19341753, 23563754 and 3 more]; AS3MT [PMID 28537708, 32406909]; CSF3 [PMID 22940758, 26598702]; CTSL [PMID 23968587, 32406909]; GSTO1 [PMID 16930657, 32406909]; OGA; PNP [PMID 12928150, 19248796, 32406909]; SLC2A1 [PMID 17064664, 26598702]; SLCO1B1 [PMID 16479312, 32406909].
STOML2 is affected by Arsenic Trioxide [PMID 26598702]; CD437 [PMID 12958071]; CGP 52608 [PMID 28238834]; FR900359 [PMID 37730182]; Resveratrol [PMID 23557933]; Selenium [PMID 19244175]; Vitamin E [PMID 19244175]; aflatoxin B1 [PMID 27153756]; all-trans-retinoic acid [PMID 23724009, 33167477]; arsenite(3-) [PMID 32406909]; benzo[a]pyrene [PMID 25628927]; bisphenol A [PMID 37567409]; bisphenol F [PMID 34186270]; chloropicrin [PMID 26352163]; cobalt dichloride [PMID 19320972]; copper(II) sulfate [PMID 19549813]; enzyme inhibitor [PMID 23301498]; ivermectin [PMID 32959892]; methylparaben [PMID 31745603]; paracetamol [PMID 25704631]; perfluorooctanoic acid [PMID 22609092].
STOML2 is in a complex with G3BP1; RORA.